# The Transmembrane protein 139 (TMEM139) Family (TC 8.A.60)

Transporter Classification Database family. Class 8: Accessory Factors Involved in Transport; subclass 8.A: Auxiliary transport proteins. 6 transport systems.

8.A.60.1.1  TMEM139 protein of 216 aas and 2 N-terminal TMSs. Interacts with and promotes membrane localization of anioin exchanger 1 (AE1; SLC4A1) in human kidney cells (Nuiplot et al. 2015). It may be involved in cellular trafficking of proteins such as SLC4A1 (Nuiplot et al. 2015).
  Example: TMEM139 of Homo sapiens
  Protein: TMEM139 (Q8IV31) - Transmembrane protein 139 - Homo sapiens (Human) - 2 TMS - Membrane / Single-pass type I membrane protein

8.A.60.1.2  TMEM139 of 274 aas and 2 TMSs
  Example: TMEM139 of Ophiophagus hannah (King cobra) (Naja hannah)
  Protein: V8NJS4 - Transmembrane protein - Ophiophagus hannah (King cobra) - 3 TMS

8.A.60.1.3  TMEM139 of 212 aas and 2 TMSs.
  Example: TMEM139 of Ornithorhynchus anatinus (Duckbill platypus)
  Protein: F7FKR6 - Uncharacterized protein - Ornithorhynchus anatinus (Duckbill platypus) - 2 TMS

8.A.60.2.1  TMEM61 of 210 aas with 2 N-terminal TMSs.
  Example: TMEM61 of Homo sapiens
  Protein: TMEM61 (Q8N0U2) - Transmembrane protein 61 - Homo sapiens (Human) - 2 TMS - Membrane / Multi-pass membrane protein

8.A.60.2.2  TMEM61 isoform X of 341 aas with 2 or 3 TMSs.
  Example: TMEM61 of Cuculus canorus
  Protein: XP_053928329.1 - transmembrane protein 61 isoform X1 - Cuculus canorus - 2 TMS

8.A.60.2.3  TMEM61 of 278 aas and 2 or 3 TMSs.
  Example: TMEM61 of Meleagris gallopavo (Wild turkey)
  Protein: G1NFY2 - Uncharacterized protein - Meleagris gallopavo (Wild turkey) - 2 TMS